# nrf-6, Protein NRF-6 (Caenorhabditis elegans)

Lipid-related gene in the LIPID MAPS Proteome Database (LMP008139). Gene ID 174287. UniProt Q09225.

Synonyms: CELE_C08B11.4
Alternate names: Protein NRF-6
Disruption Phenotype: Increased resistance to fluoxetine-induced nose muscle contraction. Slow development, embryonic lethality and defective yolk transport to the oocytes leading to accumulation of yolk granules in the pseudocoelomic fluid and appearance of pale eggs. Reduced level of sensitivity to dihomo-gamma-linolenic acid- induced sterility. {ECO:0000269 PubMed:10488330, ECO:0000269 PubMed:16118202, ECO:0000269 PubMed:16487504}.
Function: Plays a role in the uptake of a range of molecules including lipids and xenobiotic compounds from the intestine to surrounding tissues. Mediates transport of lipids from intestine to the reproductive tract. Required for efficient yolk transport into oocytes. Vital for embryonic development. {ECO:0000269 PubMed:10488330, ECO:0000269 PubMed:16118202, ECO:0000269 PubMed:16487504}.
Similarity: Belongs to the acyltransferase 3 family. {ECO:0000305}.
Subcellular Location: Membrane {ECO:0000305}; Multi-pass membrane protein {ECO:0000305}.
Tissue Specificity: In L1 larvae through to adult, hyp3 and hyp5, the most anterior cells in the hypodermis, and in intestine. Other hypodermal cells show weaker expression. {ECO:0000269 PubMed:10488330}.
GO function: lipid binding (IEA); transferase activity, transferring acyl groups other than amino-acyl groups (IEA)
GO process: lipid transport (IEA); multicellular organismal development (IEA)
GO component: integral component of membrane (IEA)
Domains: Acyltransferase 3; Nose resistant-to-fluoxetine protein, N-terminal